KLF6
Type: protein
Organism: Homo sapiens
Identifier: Q99612
Protein name: Krueppel-like factor 6

Curated causal relations that act on it:
1. GSK3B (Glycogen synthase kinase-3 beta) up-regulates the activity of KLF6 by phosphorylation.
  Evidence (PMID 23085750; Homo sapiens): Functionally, GSK3beta enhanced KLF6 mediated growth suppression, which was abrogated by the KLF6-4A phosphomutant. These data establish that GSK3β directly phosphorylates KLF6, which augments its induction of p21 and resultant growth suppression.
2. F2R (Proteinase-activated receptor 1) increases the expression of KLF6 by transcriptional regulation (indirect).
  Evidence (PMID 21072196; Homo sapiens, HEK-293 cell): Both PAR2 and PAR1 activation resulted in up-regulated expression of several genes (CD44, FOSL1, TNFRSF12A, RAB3A, COPEB, CORO1C, THBS1, SDC4) known to be important in cancer.
3. F2RL1 (Proteinase-activated receptor 2) increases the expression of KLF6 by transcriptional regulation (indirect).
  Evidence (PMID 21072196; Homo sapiens, HEK-293 cell): Both PAR2 and PAR1 activation resulted in up-regulated expression of several genes (CD44, FOSL1, TNFRSF12A, RAB3A, COPEB, CORO1C, THBS1, SDC4) known to be important in cancer.